Schematic representation of the neural circuitry underlying the control of circadian rhythms
Alcohol, Antidepressants, and Circadian Rhythms. Alan M. Rosenwasser. Alcohol Res Health. 2001;25(2):126-135. PMC6707123, F2

Schematic representation of the neural circuitry underlying the control of circadian rhythms. The circadian pacemaker resides just above the base of the brain in a distinct region of the hypothalamus called the suprachiasmatic nucleus (SCN). Cells of the SCN mutually interact and contain a number of chemicals important in cellular communication, including the neurotransmitter gamma-aminobutyric acid (GABA) and one or more neuropeptides (NP). The SCN receives incoming information from three primary sources: (1) the retina of the eye, which sends signals about environmental lighting to the SCN along a direct pathway that uses glutamate (GLU) as its primary transmitter, along with at least two different NPs; (2) the intergeniculate leaflet (IGL) of the visual thalamus, which receives retinal signals and sends signals to the SCN via a pathway that employs both GABA and neuropeptide Y (NPY) as transmitters; and (3) the raphe cell groups of the midbrain, which use the monoamine serotonin (5 HT) as the primary neurotransmitter and also send signals to the IGL. As indicated, the serotonin pathways to the SCN (and IGL) are most likely involved in mediating, at least in part, the effects of alcohol on the circadian pacemaker in the SCN. However, alcohol also is known to interact with GLU, GABA, and NP signaling elsewhere in the brain. Thus, these systems also may be important for the circadian effects of alcohol.

Automatic matches of the figure's words to Homo sapiens gene names (unchecked): HT, IGL, NPY, NPS
Automatic matches of the figure's words to Mus musculus gene names (unchecked): Ht, Igl, Npy, Nps
